Thiamine Salvage

ModelSEED biochemistry holds 11 reactions in this class.

Broader classes: Thiamine Biosynthesis; Vitamin Biosynthesis; Cofactor, Prosthetic Group, Electron Carrier, and Vitamin Biosynthesis

Pathways whose reactions all fall in this class (7):
- base-degraded thiamine salvage (2 reactions)
- hydroxymethylpyrimidine salvage (2 reactions)
- thiamine diphosphate biosynthesis IV (eukaryotes) (3 reactions)
- thiamine salvage I (2 reactions)
- thiamine salvage II (5 reactions)
- thiamine salvage III (1 reactions)
- thiamine salvage IV (yeast) (7 reactions)